A KEGG ortholog group

[Pathways]
Lysosome (map04142)

This ortholog is lysosomal-associated transmembrane protein.
KEGG ortholog K12387
Symbol: LAPTM

[Genes in model organisms]
Homo sapiens (human): LAPTM4B, LAPTM5, LAPTM4A
Mus musculus (house mouse): Laptm4b, Laptm5, Laptm4a
Drosophila melanogaster (fruit fly): CG14767
Rattus norvegicus (rat): Laptm4a, Laptm4b, Laptm5
Danio rerio (zebrafish): laptm4a, laptm4b

[References]
Adra CN et al. LAPTM5: a novel lysosomal-associated multispanning membrane protein preferentially expressed in hematopoietic cells. Genomics 35:328-37 (1996) PMID:8661146
